LAP2 (SGD:S000004990)
GO-CAM causal activity model. Organism: Saccharomyces cerevisiae S288C.

Annotated activities:
- LAP2 has aminopeptidase activity [direct assay: PMID 10574934]
- LAP2 has epoxide hydrolase activity [direct assay: PMID 10574934]
- LAP2 acts in protein catabolic process [direct assay: PMID 10574934]
- LAP2 acts in lipid metabolic process [direct assay: PMID 10574934]
- LAP2 has zinc ion binding [automatically integrated combinatorial: PMID 30358795]
Other statements:
- LAP2 (located in cytoplasm) [high throughput direct assay: PMID 14562095]
- LAP2 (located in nucleus) [high throughput direct assay: PMID 14562095]